Ascorbic Acid
Danio rerio, Comparative Toxicogenomics Database, MeSH D001205

Effects on cell and tissue processes:
- [[Polyvinyl Chloride results in increased abundance of Microplastics] which affects metabolic process] which results in increased abundance of Ascorbic Acid, in Intestines (PMID 39288879)
